MNXR170781: sterol 14alpha-demethylase (ferredoxin)

Reaction: 6 oxidized [2Fe-2S]-[ferredoxin] (MNXM1089881) + a Delta(14) steroid (MNXM114633) + formate (MNXM39) + 4 H2O (WATER) = 6 reduced [2Fe-2S]-[ferredoxin] (MNXM1089882) + a 14alpha-methyl steroid (MNXM114609) + 3 O2 (MNXM735438)
Not balanced or not checked.
Compounds:
- oxidized [2Fe-2S]-[ferredoxin] (MNXM1089881; rheaG:10000)
- a Delta(14) steroid (MNXM114633; chebi:138031), C19H29*, charge 0, SMILES [*]C1CC=C2C3CCC4CCCCC4(C)C3CCC21C
- formate (MNXM39; chebi:15740), CHO2, charge -1, SMILES [H]C(=O)[O-]
- H2O (WATER; mnx:WATER), H2O, charge 0, SMILES [H]O[H]
- reduced [2Fe-2S]-[ferredoxin] (MNXM1089882; rheaG:10001)
- a 14alpha-methyl steroid (MNXM114609; chebi:138029), C20H33*, charge 0, SMILES [*]C1CC[C@@]2(C)C3CCC4CCCCC4(C)C3CCC12C
- O2 (MNXM735438; chebi:15379), O2, charge 0, SMILES O=O
EC numbers: 1.14.15.36 (sterol 14alpha-demethylase (ferredoxin))

The same reaction in each source database:
- Rhea 56752: a 14alpha-methyl steroid + 6 reduced [2Fe-2S]-[ferredoxin] + 3 O2 + 5 H(+) = a Delta(14) steroid + formate + 6 oxidized [2Fe-2S]-[ferredoxin] + 4 H2O
